sv2
Organism: Homo sapiens
Source: Surfaceome, functional category of intercellular communication
Parent category: transporter

Members (3):
SV2A, SV2B, SV2C